methylsalicylate-2-O-beta-D-glucoside (cpd45838) in ModelSEED biochemistry

formula C14H18O8, charge 0, mass 314.291; SMILES COC(=O)c1ccccc1O[C@@H]1O[C@H](CO)[C@@H](O)[C@H](O)[C@H]1O; InChIKey ONKIQNFPVXNOBV-YGEZULPYSA-N

Synonyms: methylsalicylate O-beta-D-glucopyranoside

MetaCyc CPD-21592

Formed in:
- UDP-glucose + Methyl salicylate => UDP + H+ + methylsalicylate-2-O-beta-D-glucoside (rxn58996)
Consumed in:
- UDP-xylose + methylsalicylate-2-O-beta-D-glucoside <=> UDP + H+ + methylsalicylate O-beta-D-xylopyranosyl-(1->6)-O-beta-D-glucopyranoside (rxn57581)